Pentose and glucuronate interconversion in Serratia proteamaculans (strain 568)

Class: Carbohydrate metabolism

Member: Uronate isomerase, gene uxaC (Spro_4321), UniProt A8GJX5, EC 5.3.1.12
  D-glucuronate = D-fructuronate [RHEA:13049]
  aldehydo-D-galacturonate = keto-D-tagaturonate [RHEA:27702]
  Evidence for the pathway: by sequence model
Member: Mannonate dehydratase, gene uxuA (Spro_3238), UniProt A8GGU6, EC 4.2.1.8
  D-mannonate = 2-dehydro-3-deoxy-D-gluconate + H2O [RHEA:20097]
  Cofactors: Fe(2+), Mn(2+)
  Function: Catalyzes the dehydration of D-mannonate.
  Evidence for the pathway: by sequence model
